CelQ - Streptococcaceae
Streptococcaceae, RegPrecise 3

Biological process: Cellobiose utilization
Effector: Cellobiose-6-phosphate
Regulator family: ROK
Regulator type: Transcription factor
Regulation mode: repressor
Genomes: Streptococcus pneumoniae TIGR4 (3 genes); Streptococcus sanguinis SK36 (5 genes); Streptococcus suis 05ZYH33 (4 genes); Streptococcus equi subsp. zooepidemicus MGCS10565 (6 genes)
Most common sites: TTTTTTTATTTTTTATAAATTAA, TTAATTTATAAAAAATAAAAAAA, TTTATTTTCAATATATAAACAAA, TTTGTTTATATATTGAAAATAAA, TTTATTTATAAATTTTAATTAAA, TTTAATTAAAATTTATAAATAAA

Regulated gene orthologs, most conserved first:
- celQ (Predicted cellobiose utilization transcriptional regulator, ROK family): 4 of 4 genomes (SP_0473, SSA_0267, SSU05_0211, Sez_1431)
- celB2 (Cellobiose-specific PTS system, EIIC component (EC 2.7.1.69)): 3 of 4 genomes (SP_0474, SSU05_0212, Sez_1427)
- SP_0475 (Conserved hypothetical protein): 2 of 4 genomes (SP_0475, SSU05_0213)
- celD2 (Cellobiose-specific PTS system, EIIB component (EC 2.7.1.69)): 2 of 4 genomes (SSA_0268, Sez_1429)
- celA2 (Cellobiose-specific PTS system, EIIA component (EC 2.7.1.69)): 2 of 4 genomes (SSA_0269, Sez_1428)
- celC2 (Cellobiose-specific PTS system, EIIC component (EC 2.7.1.69)): 2 of 4 genomes (SSA_0270, Sez_1426)
- lacZ (Beta-galactosidase (EC 3.2.1.23)): 1 of 4 genomes (SSA_0271)
- Sez_1430 (Conserved hypothetical protein): 1 of 4 genomes (Sez_1430)
